Caption: Quality control of glycoprotein folding in the ER. A, schematic diagram of the glycan-processing steps during quality control of glycoprotein folding in the ER. During N-glycosylation, a glycan (Glc3Man9GlcNAc2; B) is transferred to the Asn-X-Ser/Thr sequence of nascent proteins that are being translocated into the ER. The sequential action of glucosidase I (GI) and GII produces monoglucosylated glycans able to interact with the lectin chaperones calnexin (CNX) and/or calreticulin (CRT). This interaction facilitates both glycoprotein folding and interaction with the protein-disulfide isomerase ERp57, thus preventing exit from the ER of misfolded glycoproteins until proper folding is achieved (, ). The formation of monoglucosylated glycoproteins occurs either by deglucosylation of the transferred N-glycan or by reglucosylation by UGGT. UGGT is a glycoprotein folding status sensor that transfers a glucose residue to the Man9GlcNAc2 oligosaccharide of glycoproteins that have not yet acquired their native structure. Removal of mannose residues by α-mannosidase(s) generates a degradation signal on misfolded/slow folding glycoproteins. OS-9 recognizes Manα1,6Manα1,6Man on the trimmed C arm via its MRH domain () and facilitates entry of misfolded glycoproteins into the ER-associated degradation pathway where the misfolded glycoproteins exit the ER and are degraded by the proteasome in the cytosol. SEC61, translocon; OST, oligosaccharyltransferase; ribbon diagram representing the crystal structure of calnexin is shown (Protein Data Bank code 1JHN ()); α-MAN, α-mannosidase; ribbon diagram of human OS-9 is shown (Protein Data Bank code 3AIH ()). B, structure of the oligosaccharide transferred to proteins during N-glycosylation. Lettering (a–n) follows the order of monosaccharide addition during the synthesis of Glc3Man9GlcNAc2-P-P-dolichol. Glucosidase I (GI) removes residue n. GII removes residues l and m. UGGT adds residue l to residue g.
Paper: Structure of the Lectin Mannose 6-Phosphate Receptor Homology (MRH) Domain of Glucosidase II, an Enzyme That Regulates Glycoprotein Folding Quality Control in the Endoplasmic Reticulum. Linda J. Olson, et al. J Biol Chem. 2013 Jun 7;288(23):16460-16475. PMC3675582, F1
Pathway figure: Quality control of glycoprotein folding in the ER
